A biochemical reaction

Equation
4 Fe2+ + Oxygen + 6 H2O <=> 4 Iron(III) oxide-hydroxide + 8 H+

Compounds
H2O (C00001, H2O)
Oxygen (C00007, O2)
H+ (C00080, H)
Fe2+ (C14818, Fe)
Iron(III) oxide-hydroxide (C22881, FeHO2)

This reaction is Fe(II):oxygen oxidoreductase ([FeO(OH)]core-producing).
KEGG reaction R13250

Enzymes
bacterial non-heme ferritin (EC 1.16.3.2)

Comment
two-step reaction (see R13251+R13252)
